ebastine
Homo sapiens, Comparative Toxicogenomics Database, MeSH C058249

Ebastine results in decreased activity of protein:
- CYP2J2 (PMID 12851038)
- KCNA5 (PMID 9196279)
- KCNH2 (PMID 28551711)

Interactions in context:
- CYP2J2 protein results in increased hydroxylation of ebastine (PMID 12386130, 15861034, 17162467)
- ebastine inhibits the reaction [CYP2J2 protein results in decreased methylation of Astemizole] (PMID 12386130)
